Text mining of the figure suggests these Homo sapiens genes: CD55, LCK, ROR2
Text mining of the figure suggests these Mus musculus genes: Cd55, Lck, ci, Ror2

Caption: LCK pathway regulates cisplatin resistance in endometrioid tumors. Downstream of CD55, LCK stimulates expression of DNA repair genes, leading to cisplatin resistance. This targetable pathway identifies LCK inhibitors as adjunctive therapy for platinum resistant ovarian endometrioid cancer
Paper: Pretreatment with LCK inhibitors chemosensitizes cisplatin‐resistant endometrioid ovarian tumors. Katie K. Crean-Tate, et al. J Ovarian Res. 2021;14:55. PMC8063392, F5
Pathway figure: LCK pathway regulates cisplatin resistance in endometrioid tumors. Downstream of CD55, LCK stimulates expression of DNA repair genes, leading to cisplatin resistance
